DAL1 (SGD:S000001466)
Organism: Saccharomyces cerevisiae S288C
Type: Gene Ontology causal activity model

Annotated activities:
- DAL1 has allantoinase activity [mutant phenotype: PMID 4604238]
- DAL1 acts in allantoin catabolic process [mutant phenotype: PMID 1803816]
- DAL1 has zinc ion binding [automatically integrated combinatorial: PMID 30358795]